Possible Homo sapiens genes, matched automatically to the figure's text: TNF, NELFCD, DCC, IL12A, IL12B, IFNB1, IL22, IL1B, IL17A

Caption: Summary of the main cells and inflammatory cytokines involved in developing psoriasis and the role of gene polymorphisms in biopharmaceuticals. Combination of genetic, immunological and environmental factors (such as stress, trauma, medications and microorganism infections, among others) lead to activation of plasmacytoid dendritic cells, keratinocytes, natural killer cells and macrophages that secrete cytokines (IFN-β and IFN-γ, IL1B, TNF). Activated dendritic cells promote the production of IL-12 and IL-23, which regulate the differentiation and proliferation of helper T lymphocytes (Th1, Th17 and Th22), which produce more cytokines (TNF, IFN-γ, IL22, IL-17). This inflammatory cascade produces a hyperproliferation of keratinocytes in the epidermis and in the vascular endothelium, giving rise to epidermal hyperplasia and psoriasis development. Targeted therapy with monoclonal antibodies inhibits different cytokines of this pathway (TNF, IL12/23, IL17, IL23), preventing the development of the inflammatory cascade and subsequently epidermal hyperplasia, typical of psoriasis. Genetic variations, such as single nucleotide polymorphisms in genes encoding these cytokines, receptors or proteins involved in this mechanism, can be associated with response or toxicity to treatment with biologic therapies. Plasmacytoid DC: plasmacytoid dendritic cells; NK cells: natural killer T cells; Myeloid DC: myeloid dendritic cells; Th: T helper lymphocytes; IFN: interferon; IL: interleukin; TNF: tumor necrosis factor; Anti-TNF: TNF inhibitor drugs; Anti-IL drugs: cytokine inhibitor drugs.
Paper: Influence of Genetic Polymorphisms on Response to Biologics in Moderate-to-Severe Psoriasis. Cristina Membrive Jiménez, et al. J Pers Med. 2021 Apr;11(4):293. PMC8069496, F1
Pathway figure: Summary of the main cells and inflammatory cytokines involved in developing psoriasis and the role of gene polymorphisms in biopharmaceuticals
